(+)-(betaS)-MPHPV (cpd23120) in ModelSEED biochemistry

formula C17H18O6, charge 0, mass 318.0; SMILES COc1cc(C(=O)[C@H](CO)Oc2ccccc2OC)ccc1O; InChIKey BUJCVBRLTBAYCW-INIZCTEOSA-N

Synonyms: (+)-(betaS)-alpha-(2-methoxyphenoxy)-beta-hydroxypropiovanillone; (2S)-3-hydroxy-1-(4-hydroxy-3-methoxyphenyl)-2-(2-methoxyphenoxy)propan-1-one; MPHPV I

MetaCyc CPD-11871

Formed in:
- NAD + (+)-(alphaR,betaS)-GGE <=> NADH + H+ + (+)-(betaS)-MPHPV (rxn21203)
- NAD + (+)-(alphaS,betaS)-GGE <=> NADH + H+ + (+)-(betaS)-MPHPV (rxn21205)
Consumed in:
- GSH + (+)-(betaS)-MPHPV <=> Guaiacol + GS-HPV I (rxn21206)